Regulon: RhaR regulon
Species: Streptomyces scabiei 87.22
Database: RegPrecise 3
Biological process: Rhamnose utilization
Effector: Rhamnose
Regulator family: LacI
Regulator locus tag: SCAB_9371
Regulog: RhaR - Streptomycetaceae
Regulator type: Transcription factor
Regulation mode: repressor
Size: 19 genes in 4 operons
Method: comparative genomics reconstruction; positions are relative to the first gene's start codon

Regulated operons:
- rhaG-rhaH-rhaJ-rhaF-rhaM-rhaX-rhaR. Site: TGTCTGAAACGATTCAGCAA at -235 (score 6.2). Genes: rhaG (SCAB_9431): L-rhamnose ABC transporter, duplicated ATP-binding component; rhaH (SCAB_9421): L-rhamnose ABC transporter, permease component 1; rhaJ (SCAB_9411): L-rhamnose ABC transporter, permease component 2; rhaF (SCAB_9401): L-rhamnose ABC transporter, periplasmic rhamnose-binding protein; rhaM (SCAB_9391): L-rhamnose mutarotase; rhaX (SCAB_9381): Putative rhamnoside hydrolase; rhaR (SCAB_9371): Rhamnose utilization transcriptional regulator RhaR, LacI family.
- rhaI-rhaEW-rhaB-lldE-lldF-lldG. Site: TTGCTGAATCGTTTCAGACA at -43 (score 6.2). Genes: rhaI (SCAB_9441): L-rhamnose isomerase (EC 5.3.1.14); rhaEW (SCAB_9451): Rhamnulose-1-phosphate aldolase (EC 4.1.2.19) / Lactaldehyde dehydrogenase (EC 1.2.1.22); rhaB (SCAB_9461): Rhamnulokinase (EC 2.7.1.5); lldE (SCAB_9471): L-lactate dehydrogenase, Fe-S oxidoreductase subunit; lldF (SCAB_9481): L-lactate dehydrogenase, iron-sulfur cluster-binding subunit; lldG (SCAB_9491): L-lactate dehydrogenase, hypothetical subunit.
- rhiL-rhiF-rhiG-SAV_6815. Site: TACTTGAAACGATTCACGGC at -50 (score 4.2). Genes: rhiL (SCAB_74641): Putatuve rhamnogalacturonides ABC transporter, substrate-binding protein; rhiF (SCAB_74651): Putatuve rhamnogalacturonides ABC transporter, permease component 1; rhiG (SCAB_74661): Putatuve rhamnogalacturonides ABC transporter, permease component 2; SAV_6815 (SCAB_74671): hypothetical protein.
- SCF41.28c-SCAB_86711. Site: GTGATGAAACGTTTTAATCC at -54 (score 4.1). Genes: SCF41.28c (SCAB_86701): putative secreted protein; SCAB_86711: putative exported rhamnosidase A.
